BDNF

Organism: Homo sapiens
Source: NetPath / Institute of Bioinformatics

Steps (the source gives no order):

Step 1. Transport
Moves between compartments (not named in the source): FOXO3
Evidence (PubMed): 15207915

Step 2. Binding
Participants: FRS2, GRB2
Evidence (PubMed): 10196222

Step 3. Binding
Participants: NTRK2, SHC4
Evidence (PubMed): 20663410

Step 4. Binding
Participants: NCAM1, NTRK2
Evidence (PubMed): 20605779

Step 5. Transport
Moves between compartments (not named in the source): MAPK3
Evidence (PubMed): 17942733, 18390540

Step 6. Binding
Participants: NTRK2, TIAM1
Evidence (PubMed): 16801538

Step 7. Binding
Participants: CTNNB1, NTRK2
Evidence (PubMed): 18664491

Step 8. Binding
Participants: PTPN11, GRIN2B
Evidence (PubMed): 10381539

Step 9. Binding
Participants: NTRK2, PTPN11
Evidence (PubMed): 10386953

Step 10. Binding
Participants: CDKL5, RAC1
Evidence (PubMed): 20861382

Step 11. Binding
Participants: BDNF
Evidence (PubMed): 7961712

Step 12. Binding
Participants: PTPN11, GRB2
Evidence (PubMed): 10386953

Step 13. Transport
Moves between compartments (not named in the source): DOK3
Evidence (PubMed): 20368433

Step 14. Binding
Participants: BDNF, NTRK2
Evidence (PubMed): 9312147

Step 15. Binding
Participants: NTRK2, SHC1
Evidence (PubMed): 10196222, 12419535, 16034442

Step 16. Binding
Participants: KSR1, MAP2K2:MAP2K1
Where:
  MAP2K2:MAP2K1 = complex of MAP2K2, MAP2K1
Evidence (PubMed): 17942733

Step 17. Binding
Participants: BDNF, NGFR
Evidence (PubMed): 20421303

Step 18. Binding
Participants: CREB1, CRTC1
Evidence (PubMed): 20639200

Step 19. Binding
Participants: KSR1, MAPK3:MAPK1
Where:
  MAPK3:MAPK1 = complex of MAPK3, MAPK1
Evidence (PubMed): 17942733

Step 20. Transport
Moves between compartments (not named in the source): SMAD2
Evidence (PubMed): 15958511

Step 21. Binding
Participants: FYN, DOCK3
Evidence (PubMed): 20368433

Step 22. Transport
Moves between compartments (not named in the source): NFATC4
Evidence (PubMed): 12954875

Step 23. Binding
Participants: NTRK2, PLCG1
Evidence (PubMed): 12419535

Step 24. Binding
Participants: NSF, GRIA2
Evidence (PubMed): 12130635

Step 25. Binding
Participants: NTRK2, NCK1
Evidence (PubMed): 12074588

Step 26. Binding
Participants: SHC4, GRB2
Evidence (PubMed): 20663410

Step 27. Transport
Moves between compartments (not named in the source): SMAD4
Evidence (PubMed): 15958511

Step 28. Binding
Participants: PTPN11, FRS3
Evidence (PubMed): 11432792

Step 29. Binding
Participants: SHC3, KCNA3
Evidence (PubMed): 19166614

Step 30. Transport
Moves between compartments (not named in the source): NCF2
Evidence (PubMed): 12460985

Step 31. Binding
Participants: RAC1, TIAM1
Evidence (PubMed): 16801538

Step 32. Binding
Participants: BDNF, CADPS2
Evidence (PubMed): 14715936

Step 33. Binding
Participants: CTNNB1, NTRK1
Evidence (PubMed): 18664491

Step 34. Binding
Participants: FYN, NTRK2
Evidence (PubMed): 11553668, 20368433

Step 35. Binding
Participants: BDNF, SORT1
Evidence (PubMed): 15987945

Step 36. Binding
Participants: SQSTM1, NTRK2:TRAF6
Where:
  NTRK2:TRAF6 = complex of NTRK2, TRAF6
Evidence (PubMed): 18457658

Step 37. Binding
Participants: SHC3, NTRK2
Evidence (PubMed): 12419535

Step 38. Binding
Participants: NTRK2, DOK5
Evidence (PubMed): 16647839

Step 39. Binding
Participants: NTRK2, LINGO1
Evidence (PubMed): 20377621

Step 40. Binding
Participants: NCK2, NTRK2
Evidence (PubMed): 12074588

Step 41. Binding
Participants: PPP2CA, GABRB3
Evidence (PubMed): 14724252

Step 42. Binding
Participants: SIRPA, PTPN11
Evidence (PubMed): 10987830

Step 43. Transport
Moves between compartments (not named in the source): NCF1
Evidence (PubMed): 12460985

Step 44. Binding
Participants: GNB2L1, GABRB3
Evidence (PubMed): 14724252

Step 45. Binding
Participants: CPE, BDNF
Evidence (PubMed): 15664176

Step 46. Binding
Participants: NTRK2, RANBP9
Evidence (PubMed): 20403074

Step 47. Transport
Moves between compartments (not named in the source): MAPK1
Evidence (PubMed): 17942733, 18390540

Step 48. Binding
Participants: CTNNB1, NTRK2:CDH2
Where:
  NTRK2:CDH2 = complex of NTRK2, CDH2
Evidence (PubMed): 18664491

Step 49. Phosphorylation
Inputs: CAMK4
Outputs: CAMK4 {phosphorylated residue}

Step 50. Phosphorylation
Inputs: NTRK1
Outputs: NTRK1 {O4'-phospho-tyrosine at 490}

Step 51. Phosphorylation
Inputs: PLCG1
Outputs: PLCG1 {phosphorylated residue}

Step 52. Phosphorylation
Inputs: FRS3
Outputs: FRS3 {phosphorylated residue}

Step 53. Phosphorylation
Inputs: TSC2
Outputs: TSC2 {phosphorylated residue}

Step 54. Phosphorylation
Inputs: MAPK3
Outputs: MAPK3 {O-phospho-threonine at 202, O4'-phospho-tyrosine at 204}

Step 55. Phosphorylation
Inputs: CTNNB1
Outputs: CTNNB1 {O4'-phospho-tyrosine at 654, O4'-phospho-tyrosine at 142}

Step 56. Phosphorylation
Inputs: PRKAA2
Outputs: PRKAA2 {O-phospho-threonine at 172}

Step 57. Phosphorylation
Inputs: ELK1
Outputs: ELK1 {phosphorylated residue}

Step 58. Phosphorylation
Inputs: KCNA3
Outputs: KCNA3 {phosphorylated residue}

Step 59. Phosphorylation
Inputs: SHC1
Outputs: SHC1 {phosphorylated residue}

Step 60. Phosphorylation
Inputs: KIDINS220
Outputs: KIDINS220 {phosphorylated residue}

Step 61. Phosphorylation
Inputs: IGF2BP1
Outputs: IGF2BP1 {O4'-phospho-tyrosine at 396}

Step 62. Phosphorylation
Inputs: SH2B
Outputs: SH2B (SH2B1) {phosphorylated residue}
Enzyme or catalyst: NTRK2
Evidence (PubMed): 9856458

Step 63. Phosphorylation
Inputs: APS
Outputs: APS (SH2B2) {phosphorylated residue}
Enzyme or catalyst: NTRK2
Evidence (PubMed): 9856458

Step 64. Ubiquitination
Inputs: NTRK2
Outputs: NTRK2 {ubiquitinated lysine}
Enzyme or catalyst: TRAF6
Evidence (PubMed): 18457658

Step 65. Phosphorylation
Inputs: IRS1
Outputs: IRS1 {phosphorylated residue}

Step 66. Phosphorylation
Inputs: GRIA1
Outputs: GRIA1 {phosphorylated residue}

Step 67. Phosphorylation
Inputs: GRIN2B
Outputs: GRIN2B {phosphorylated residue}

Step 68. Phosphorylation
Inputs: MTOR
Outputs: MTOR {phosphorylated residue}

Step 69. Phosphorylation
Inputs: GABRB3
Outputs: GABRB3 {phosphorylated residue}

Step 70. Phosphorylation
Inputs: MAPK7
Outputs: MAPK7 {phosphorylated residue}

Step 71. Phosphorylation
Inputs: BAD
Outputs: BAD {O-phospho-serine at 112}
Enzyme or catalyst: RPS6KA3
Evidence (PubMed): 10558990

Step 72. Cleavage reaction
Inputs: NGFR
Outputs: NGFR

Step 73. Phosphorylation
Inputs: PTK2B
Outputs: PTK2B {O4'-phospho-tyrosine at 402} [cytoplasm]

Step 74. Phosphorylation
Inputs: RAF1
Outputs: RAF1 {phosphorylated residue}

Step 75. Phosphorylation
Inputs: FYN
Outputs: FYN {O4'-phospho-tyrosine at 420} [cytoplasm]

Step 76. Phosphorylation
Inputs: ACACB
Outputs: ACACB {phosphorylated residue}

Step 77. Phosphorylation
Inputs: NTRK2
Outputs: NTRK2 {O4'-phospho-tyrosine at 532} [cytoplasm]

Step 78. Phosphorylation
Inputs: SHC4
Outputs: SHC4 {phosphorylated residue} [cytoplasm]
Enzyme or catalyst: NTRK2
Evidence (PubMed): 20663410

Step 79. Phosphorylation
Inputs: EIF4EBP1
Outputs: EIF4EBP1 {phosphorylated residue}
Enzyme or catalyst: MTOR
Evidence (PubMed): 15525761

Step 80. Phosphorylation
Inputs: SIRPA
Outputs: SIRPA {phosphorylated residue}

Step 81. Phosphorylation
Inputs: GRIN1
Outputs: GRIN1 {phosphorylated residue}

Step 82. Phosphorylation
Inputs: MAPK1
Outputs: MAPK1 {phosphorylated residue}

Step 83. Phosphorylation
Inputs: RPS6KB1
Outputs: RPS6KB1 {O-phospho-threonine at 413, O-phospho-serine at 447, O-phospho-threonine at 444}

Step 84. Phosphorylation
Inputs: IRS2
Outputs: IRS2 {phosphorylated residue}

Step 85. Phosphorylation
Inputs: MAPK9
Outputs: MAPK9 {phosphorylated residue}

Step 86. Phosphorylation
Inputs: CDKL5
Outputs: CDKL5 {phosphorylated residue}

Step 87. Phosphorylation
Inputs: GSK3B
Outputs: GSK3B {O-phospho-serine at 9} [cytoplasm]

Step 88. Phosphorylation
Inputs: CREB1
Outputs: CREB1 {O-phospho-serine at 133}

Step 89. Phosphorylation
Inputs: EIF4EBP1
Outputs: EIF4EBP1 {phosphorylated residue}

Step 90. Phosphorylation
Inputs: TIAM1
Outputs: TIAM1 {O4'-phospho-tyrosine at 829} [cytoplasm]
Enzyme or catalyst: NTRK2
Evidence (PubMed): 16801538

Step 91. Phosphorylation
Inputs: NCAM1
Outputs: NCAM1 {O4'-phospho-tyrosine at 734}
Enzyme or catalyst: NTRK2
Evidence (PubMed): 20605779

Step 92. Phosphorylation
Inputs: AKT1
Outputs: AKT1 {O-phospho-serine at 308, O-phospho-serine at 473}

Step 93. Phosphorylation
Inputs: FOXO3
Outputs: FOXO3 {O-phospho-threonine at 32}

Step 94. Phosphorylation
Inputs: FRS2
Outputs: FRS2 {phosphorylated residue}

Step 95. Phosphorylation
Inputs: CAMK2
Outputs: CAMK2 {phosphorylated residue}

Step 96. Phosphorylation
Inputs: SYN1
Outputs: SYN1 {phosphorylated residue}
Enzyme or catalyst: MAPK3
Evidence (PubMed): 10725920

Step 97. Phosphorylation
Inputs: NTRK2
Outputs: NTRK2 {phosphorylated residue}
Enzyme or catalyst: NTRK2
Evidence (PubMed): 15596541, 9037544

Step 98. Phosphorylation
Inputs: MAPK8
Outputs: MAPK8 {phosphorylated residue}

Step 99. Phosphorylation
Inputs: RPS6KB1
Outputs: RPS6KB1 {phosphorylated residue}
Enzyme or catalyst: MTOR
Evidence (PubMed): 15525761

Step 100. Phosphorylation
Inputs: RELB
Outputs: RELB {O-phospho-serine at 529} [Nucleus]

Participating genes (47): ACACB, AKT1, BAD, CAMK4, CDKL5, CREB1, CTNNB1, EIF4EBP1, ELK1, FOXO3, FRS2, FRS3, FYN, GABRB3, GRIA1, GRIN1, GRIN2B, GSK3B, IGF2BP1, IRS1, IRS2, KCNA3, KIDINS220, MAPK1, MAPK3, MAPK7, MAPK8, MAPK9, MTOR, NCAM1, NGFR, NTRK1, NTRK2, PLCG1, PRKAA2, PTK2B, RAF1, RELB, RPS6KB1, SH2B1, SH2B2, SHC1, SHC4, SIRPA, SYN1, TIAM1, TSC2
Rattus norvegicus genes: CAMK2